hexanedioate(in) + 2-oxoglutarate(out) = hexanedioate(out) + 2-oxoglutarate(in)
Rhea reaction RHEA:71743

Left side:
- hexanedioate [adipate(2−)] (inside): CHEBI:17128; formula C6H8O4, charge -2; SMILES O=C([O-])CCCCC(=O)[O-]
- 2-oxoglutarate [2-oxoglutarate(2−)] (outside): CHEBI:16810; formula C5H4O5, charge -2; SMILES O=C([O-])CCC(=O)C(=O)[O-]
Right side:
- hexanedioate [adipate(2−)] (outside): CHEBI:17128; formula C6H8O4, charge -2; SMILES O=C([O-])CCCCC(=O)[O-]
- 2-oxoglutarate [2-oxoglutarate(2−)] (inside): CHEBI:16810; formula C5H4O5, charge -2; SMILES O=C([O-])CCC(=O)C(=O)[O-]
Reaction SMILES (left to right): O=C([O-])CCCCC(=O)[O-].O=C([O-])CCC(=O)C(=O)[O-]>>O=C([O-])CCCCC(=O)[O-].O=C([O-])CCC(=O)C(=O)[O-]
Status: approved, transport across a membrane, chemically balanced.

Enzymes curated in Swiss-Prot (6 proteins, 6 organisms):
- Homo sapiens (Human): SLC25A21, Mitochondrial 2-oxodicarboxylate carrier (Q9BQT8; experimental; PMID:11083877)
- Bos taurus (Bovine): SLC25A21, Mitochondrial 2-oxodicarboxylate carrier (A0JN87; by similarity)
- Dictyostelium discoideum (Social amoeba): mcfT, Probable mitochondrial 2-oxodicarboxylate carrier (Q55GE2; by similarity)
- Mus musculus (Mouse): Slc25a21, Mitochondrial 2-oxodicarboxylate carrier (Q8BZ09; by similarity)
- Pongo abelii (Sumatran orangutan) (Pongo pygmaeus abelii): SLC25A21, Mitochondrial 2-oxodicarboxylate carrier (Q5RFB7; by similarity)
- Rattus norvegicus (Rat): Slc25a21, Mitochondrial 2-oxodicarboxylate carrier (Q99JD3; by similarity)

Literature: PMID:11083877
